SRY
Type: protein
Organism: Homo sapiens
Identifier: Q05066
Protein name: Sex-determining region Y protein

Curated causal relations that act on it:
1. WT1 (Wilms tumor protein) up-regulates SRY by binding.
  Evidence (PMID 12970737; Homo sapiens): Here we report that wt1 binds to and acts synergistically with sry to activate transcription from a promoter containing sry-binding sites